# Exon junction complex (EIF4A3, MLN51, MAGOH, Y14)

Organism: Homo sapiens
Source: CORUM
Cell line: HeLa cells, HEK293T cells
Purification: affinity chromatography technology; electron microscopy; molecular sieving; x-ray crystallography
Reference: PMID 16797590

This protein complex remains stably bound to the mRNA through different cellular environments. Magoh and Y14 form a tight heterodimer. The authors propose a that eIF4AIII interacts with Y14:Magoh to enforce a compact arrangement of eIF4AIII's two domains and allow MLN51 to interact with both eIF4AIII and the RNA.

Subunits (4):
- RBM8A (RNA binding motif protein 8A): RNA-binding protein 8A
- CASC3 (CASC3 exon junction complex subunit): Protein CASC3
- EIF4A3 (eukaryotic translation initiation factor 4A3): Eukaryotic initiation factor 4A-III
- MAGOH (mago homolog, exon junction complex subunit): Protein mago nashi homolog

Functions: RNA binding; nucleus; cytoplasm; regulation of translation; regulation of mRNA stability; RNA transport; RNA transmembrane transporter activity; nuclear transport
